4-methylhexanoic acid
Rattus norvegicus, Comparative Toxicogenomics Database, MeSH C083378

Effects on cell and tissue processes:
- [Cisplatin affects fatty acid metabolic process] which results in decreased abundance of 4-methylhexanoic acid, in Serum (PMID 39182635)
